Organism: Homo sapiens

Receptors in cell-cell communication lists:
CEACAM7 (Cell adhesion molecule CEACAM7): listed by Cellinker (via LIANA), NicheNet v2
PTPRD (Receptor-type tyrosine-protein phosphatase delta): listed by Cellinker (via LIANA), NicheNet v2
CEACAM5 (Cell adhesion molecule CEACAM5): listed by NicheNet v2

Ligand: CEACAM3
Protein name: Cell adhesion molecule CEACAM3